acyl transferase
KEGG ortholog K15853
Symbol: luxD
EC: 2.3.1.-

Pathways:
- Two-component system (map02020)
- Quorum sensing (map02024)

References:
- Swartzman E et al. The luxR gene product of Vibrio harveyi is a transcriptional activator of the lux promoter. J Bacteriol 174:7490-3 (1992) PMID:1385389
